# 6-phosphofructokinase, L4 homotetramer
Organism: Homo sapiens
Complex Portal accession: CPX-1998
Also called: Phosphofructokinase, liver-type homotetramer; PFK-L4; 6-phosphofructokinase; phosphofructokinase; phosphohexokinase; 6PF-1-K; Pfk-1; PFK
Assembly: Homotetramer

Catalyzes the phosphorylation of fructose 6-phosphate to fructose 1,6-bisphosphate in the presence of MgATP, the first irreversible step for glycolysis. Predominant form in the liver.

Properties: Km vs fructose bisphosphate=2.3mM when [ATP]=2.0mM. Inhibited by ATP and citrate; activated by glucose 1,6 diphosphate.

Gene Ontology: 6-phosphofructokinase complex (GO:0005945); 6-phosphofructokinase activity (GO:0003872); glycolytic process (GO:0006096)

Components:
PFKL (ATP-dependent 6-phosphofructokinase, liver type, UniProt P17858), 4 copies

EC: 2.7.1.11
Reactome: R-HSA-70465
Evidence: physical interaction evidence used in manual assertion (ECO:0000353); intact:EBI-514784
References: PMID 11949936